Organism: Burkholderia cenocepacia (strain HI2424)

Regulator: HTH-type transcriptional regulator BetI, gene betI (Bcen2424_5098), UniProt A0B2F5
  Function: Repressor involved in the biosynthesis of the osmoprotectant glycine betaine. It represses transcription of the choline transporter BetT and the genes of BetAB involved in the synthesis of glycine betaine (By similarity).

Sub-pathway: betaine aldehyde from choline (cytochrome c reductase route)
Step 1 of 1: Oxygen-dependent choline dehydrogenase, gene betA (Bcen2424_5100), UniProt A0B2F7, EC 1.1.99.1, 1.2.1.8
  choline + A = betaine aldehyde + AH2 [RHEA:17433]
  betaine aldehyde + NAD(+) + H2O = glycine betaine + NADH + 2 H(+) [RHEA:15305]
  Cofactors: FAD
  Evidence for the pathway: by sequence model

Sub-pathway: betaine from betaine aldehyde
Step 1 of 1: Betaine aldehyde dehydrogenase, gene betB (Bcen2424_5099), UniProt A0B2F6, EC 1.2.1.8
  betaine aldehyde + NAD(+) + H2O => glycine betaine + NADH + 2 H(+) [RHEA:15305]
  Cofactors: K(+)
  Function: Involved in the biosynthesis of the osmoprotectant glycine betaine. Catalyzes the irreversible oxidation of betaine aldehyde to the corresponding acid.
  Evidence for the pathway: by sequence model

Pathway: betaine biosynthesis via choline pathway (amine and polyamine biosynthesis) in Burkholderia cenocepacia (strain HI2424).
